A compound

## Properties
Formula: C7H6O2
Exact mass: 122.0368
Mol weight: 122.12

## Reactions
Aromatic aldehyde + NAD+ + H2O <=> this compound + NADH + H+ (R01486, EC 1.2.1.29)
Aromatic aldehyde + Oxygen + H2O <=> this compound + Hydrogen peroxide (R01489, EC 1.2.3.9)
Aromatic aldehyde + AMP + Diphosphate + NADP+ <=> this compound + NADPH + ATP + H+ (R01490, EC 1.2.1.30)

Name of this compound: Aromatic acid
KEGG compound C00539
Also called: Aromatic carboxylic acid

## Comment
Generic compound in reaction hierarchy

## Cross-references
PubChem: 3820
ChEBI: 30746
PDB-CCD: BEZ[PDBj]
J-GLOBAL: J2.358B
